Rhamnose Metabolism in Thermotoga maritima MSB8
Subsystem of OptFlux repository model iTZ479, a genome-scale metabolic model of Thermotoga maritima MSB8. It holds 4 reactions and 3 genes.

- L-Rhamnose ⇌ L-Rhamnulose in the cytoplasm. L-rhamnose isomerase (EC 5.3.1.14), encoded by TM_1071.
- ATP + L-Rhamnulose → ADP + H+ + L-Rhamnulose 1-phosphate in the cytoplasm. rhamnulokinase (EC 2.7.1.5), encoded by TM_1073.
- L-Rhamnulose 1-phosphate ⇌ Dihydroxyacetone phosphate + L-Lactaldehyde in the cytoplasm. Rhamnulose-1-phosphate aldolase (EC 4.1.2.19), encoded by TM_1072.
- H2O + L-Lactaldehyde + NAD+ ⇌ 2 H+ + L-Lactate + NADH in the cytoplasm. lactaldehyde dehydrogenase, no gene assigned.

Genes: TM_1071, TM_1073, TM_1072